MetaCyc pathway class: Resin Acid Biosynthesis

ModelSEED biochemistry holds 46 reactions in this class.

Broader classes: Diterpenoid Biosynthesis; Terpenoid Biosynthesis; Secondary Metabolite Biosynthesis

Pathways whose reactions all fall in this class (6):
- abietic acid biosynthesis (12 reactions)
- dehydroabietic acid biosynthesis (10 reactions)
- isopimaric acid biosynthesis (8 reactions)
- levopimaric acid biosynthesis (9 reactions)
- neoabietic acid biosynthesis (7 reactions)
- palustric acid biosynthesis (7 reactions)